Organism: Geobacillus stearothermophilus (Bacillus stearothermophilus)

Sub-pathway: (S)-tetrahydrodipicolinate from L-aspartate
Step 1 of 4: Aspartokinase, gene lysC, UniProt P53553, EC 2.7.2.4
  L-aspartate + ATP = 4-phospho-L-aspartate + ADP [RHEA:23776]
  Regulation: Lysine-sensitive.
  Function: Catalyzes the phosphorylation of the beta-carboxyl group of aspartic acid with ATP to yield 4-phospho-L-aspartate, which is involved in the branched biosynthetic pathway leading to the biosynthesis of amino acids threonine, isoleucine and methionine.

Pathway: L-lysine biosynthesis via DAP pathway (amino-acid biosynthesis) in Geobacillus stearothermophilus (Bacillus stearothermophilus).
